A compound

Properties
Sequence: Glu Arg Gly Met Thr
Type: Peptide
Organism: Bacillus subtilis [BSU:BSU03780]

Pathways
Quorum sensing (map02024)

The compound described above: PhrC pentapeptide
KEGG compound C21232

Cross-references
PubChem: 316933513
